Neuron-NG2 + cell RA synthesis and transfer in association with exosomes that is induced by neuronal activation of RARB agonist
Retinoic acid synthesis by NG2 expressing cells promotes a permissive environment for axonal outgrowth. Maria B. Goncalves, et al. Neurobiol Dis. 2018 Mar;111:70-79. PMC5803510, Fig. 6

Neuron-NG2 + cell RA synthesis and transfer in association with exosomes that is induced by neuronal activation of RARβ agonist. Schematic representation of a novel signalling pathway in axonal/neurite outgrowth. Treatment with an RARβ agonist induces upregulation of the receptor at the axonal tips and this promotes the endogenous synthesis of RA, via upregulation of ADH7 in the neuron. This increases the synthesis of retinal, which is the substrate for Raldh2. Raldh2 is not upregulated in the neurons, but rather in the NG2 + cells that invade the lesioned area after SCI. RA is metabolized from the retinal and secreted in association with exosomes. These are taken up by adjacent axons and serve as an important axonal/neurite growth cue.

Text mining of the figure suggests these Homo sapiens genes: ADH7, ALDH1A2, RARB
